Schematic representation of the HSP/HSF pathway
The heat‐shock protein/chaperone network and multiple stress resistance. Pierre Jacob, et al. Plant Biotechnol J. 2017 Apr;15(4):405-414. PMC5362687, F1

Schematic representation of the HSP/HSF pathway. (1) In nonstress conditions, class A1 HSFs are sequestered by HSP90/70 and their cochaperones and DREB2A is degraded through the UPS thanks to the E3 ligase DRIP1/2 (Qin et al., ). Upon stress application (2), the high number of misfolded proteins triggers the recruitment of HSP90/70 to its client and frees the HSFA1s following the chaperone titration model (4). In a high ROS context (5), the HSFA1s can form oligomers and are translocated in the nucleus (6) to bind HSE on DNA and induce target genes’ transcription. Trimers are represented here, in reference to mammalian HSF1 trimerization, even though the degree of oligomerization has not been established in plants except for AtHSFA1a trimerization. Other signalling pathways may interfere with the HSF/HSP pathway. Specific heat, drought and salinity stresses will lead to DRIP1/2 inhibition and DREB2A accumulation (7). Drought and salt stresses will induce ABA accumulation and binding to its receptor PYR/PYL/RCAR, leading to inactivation of PP2Cs (8). SnrK2s can then activate their target by phosphorylation (9). ABF/AREBs and DREB2A can then enter the nucleus, cooperatively or separately bind their target DNA motif, respectively, ABRE and DRE and HSE, to activate target genes’ expression (10). Induced proteins comprise stress‐specific ‘transcriptional relay’ TFs that feedback positively on HSF and HSP transcription (11) or proteins that participate in homeostasis re‐establishment (12). After the stress, the HSF/HSP content of the cell is different from the start. The quantity and the nature of the HSFs/HSP define the acclimated state.

Candidate Homo sapiens genes, from OCR of the figure and alias matching: TRAP1, HSP90AB1, HSP90B1, HSD17B6
